Renal and vascular effects of kallikrein inhibition in a model of Lonomia obliqua venom-induced acute kidney injury
Renal and vascular effects of kallikrein inhibition in a model of Lonomia obliqua venom-induced acute kidney injury. Markus Berger, et al. PLoS Negl Trop Dis. 2019 Feb;13(2):e0007197. PMC6392336, F9

L. obliqua venom is able to directly activate kallikrein in plasma. Consequently, prekallirein levels decrease, while increase plasma and tissue levels of active kallikrein. Once activated, it seems that kallikrein participate in kidney and vascular disturbances by two main mechanisms: (i) Triggering the intrinsic pathway of coagulation and activating VSMC changing it to a procoagulant profile. Both mechanisms lead to the formation of procoagulant enzymes and up-regulation of TF, which ultimately are involved in fibrinogen consumption and deposition of fibrin in glomerular small vessels; and (ii) Releasing bradykinin (BK) from LMWK and HMWK. BK acts through activation of the B1 and B2 receptors being involved in inflammation, ROS and NO production, vascular remodelling, control of vascular tone and permeability and also in electrolyte imbalance. Altogether, probably these vascular alterations contribute to a significant decrease in renal blood flow and perfusion pressure which is accompanied by ATN, tubular obstruction (caused by cell debris accumulated inside tubules) and a reduction in GFR. Evidence also points to the participation of cytotoxic components released in plasma during envenomation due to intravascular hemolysis. These components participate increasing cell migration, proliferation and activating kallikrein-mediated ROS sensitive signalling pathways in VSMC. Red arrows denote increase or decrease of components and process determined in the present study. Abbreviations: FBG, fibrinogen; ATN, acute tubular necrosis; TF, tissue factor; LMWK, low molecular weight kininogen; HMWK, high molecular weight kininogen; ROS, reactive oxygen species; NO, nitric oxide; MMPs, matrix metalloproteinases; VSMC, vascular smooth muscle cells; GFR, glomerular filtration rate.

Possible Homo sapiens genes, matched automatically to the figure's text: BDKRB2, BDKRB1, KNG1, KLK4, TF, FGA, FGB, FGG, RAPGEF5, TYR
